Organism: Escherichia coli K-12 MG1655
EC: 3.2.1.177
Specific function: Can catalyzes the transfer of alpha-xylosyl residue from alpha-xyloside to xylose, glucose, mannose, fructose, maltose, isomaltose, nigerose, kojibiose, sucrose and trehalose. Can catalyzes the transfer of alpha-xylosyl residue from alpha-xyloside to xylose, glucose, mannose, fructose, maltose, isomaltose, nigerose, kojibiose, sucrose and trehalose.

## Metabolites
Isomaltose

## References
PMID 9278503, PMID 7686882, PMID 16738553, PMID 15501829, PMID 16631751, PMID 15294295

Protein: Alpha-xylosidase (yicI, b3656, UniProt P31434)